# GPI-anchor transamidase subunit T
KEGG ortholog K05292
Symbol: PIGT

## Pathways
* Glycosylphosphatidylinositol (GPI)-anchor biosynthesis (map00563)
* Metabolic pathways (map01100)

## Diseases
* Paroxysmal nocturnal hemoglobinuria (H01053)
* Multiple congenital anomalies-hypotonia-seizures syndrome (H01486)
* Inherited glycosylphosphatidylinositol deficiencies (H01489)

## Genes in model organisms
* Homo sapiens (human): PIGT
* Mus musculus (house mouse): Pigt
* Drosophila melanogaster (fruit fly): PIG-T
* Caenorhabditis elegans (nematode): pigt-1
* Saccharomyces cerevisiae (budding yeast): GPI16
* Arabidopsis thaliana (thale cress): AT3G07140
* Rattus norvegicus (rat): Pigt
* Danio rerio (zebrafish): pigt
* Schizosaccharomyces pombe (fission yeast): gpi16
* Oryza sativa japonica (Japanese rice): 9271607

## References
* Ohishi K et al. PIG-S and PIG-T, essential for GPI anchor attachment to proteins, form a complex with GAA1 and GPI8. EMBO J 20:4088-98 (2001) doi:10.1093/emboj/20.15.4088
